IFT52 (Homo sapiens): relations recorded in Comparative Toxicogenomics Database
Gene-to-gene relations here were derived automatically, often by joining two papers through a shared chemical. They need not mean that one gene acts on the other.

IFT52 has its expression controlled by PPARA [PMID 19710929].
IFT52 is affected by 17beta-estradiol [PMID 22574217]; all-trans-retinoic acid [PMID 33167477]; aristolochic acid A [PMID 33212167]; atrazine [PMID 22378314, 31315571]; benzo[a]pyrene [PMID 27901495]; bisphenol A [PMID 31601247]; copper(II) sulfate [PMID 19549813]; cyclosporin A [PMID 20106945]; dicrotophos [PMID 28302478]; doxorubicin [PMID 29803840]; fulvestrant [PMID 31601247]; methyl methanesulfonate [PMID 23649840]; pirinixic acid [PMID 19710929]; sunitinib [PMID 31533062]; temozolomide [PMID 31758290]; trichostatin A [PMID 28542535].